Depiction of the organization and regulation of the major steroid biosynthetic pathways in the small antral follicle of the ovary according to the 2-gonadotropin, 2-cell model of ovarian steroidogenesis
The Pathogenesis of Polycystic Ovary Syndrome (PCOS): The Hypothesis of PCOS as Functional Ovarian Hyperandrogenism Revisited. Robert L. Rosenfield, et al. Endocr Rev. 2016 Oct;37(5):467-520. PMC5045492, F1

Depiction of the organization and regulation of the major steroid biosynthetic pathways in the small antral follicle of the ovary according to the 2-gonadotropin, 2-cell model of ovarian steroidogenesis. LH stimulates androgen formation within theca cells via the steroidogenic pathway common to the gonads and adrenal glands. FSH regulates estradiol biosynthesis from androgen by granulosa cells. Long-loop negative feedback of estradiol on gonadotropin secretion does not readily suppress LH at physiologic levels of estradiol and stimulates LH under certain circumstances. Androgen formation in response to LH appears to be modulated by intraovarian feedback at the levels of 17-hydroxylase and 17,20-lyase, both of which are activities of cytochrome P450c17 that is expressed only in theca cells. The relative quantity of androstenedione formation via 17OHP (dotted arrow) in the intact follicle is probably small, as is the amount of progesterone formed from granulosa cell P450scc activity in response to FSH (data not shown). 17βHSD2 activity is minor in the ovary, and estradiol is primarily formed from androstenedione. Androgens and estradiol inhibit (minus signs) and inhibin, insulin, and IGF-1 (IGF) stimulate (plus signs) 17-hydroxylase and 17,20-lyase activities. Pertinent enzyme activities are italicized: the 17-hydroxylase and 17,20-lyase activities of P450c17 are shown, otherwise enzyme abbreviations are as in the text. Modified with permission from Ehrmann et al, Polycystic ovary syndrome as a form of functional ovarian hyperandrogenism due to dysregulation of androgen secretion. Endocr Rev. 1995;16:322–353 ().

Candidate Homo sapiens genes, from OCR of the figure and alias matching: CGA, INHBA, FSHB, CYP11A1, INHBB, INHA
